osteum
Mus musculus, Comparative Toxicogenomics Database, MeSH C013173

Interactions in context:
- decabromobiphenyl ether promotes the reaction [[osteum co-treated with Palmitic Acid] results in increased expression of FASN protein] (PMID 34757160)
- [osteum co-treated with Palmitic Acid] promotes the reaction [decabromobiphenyl ether results in increased expression of FASN protein] (PMID 34757160)
- [osteum co-treated with Palmitic Acid] results in increased expression of FASN protein (PMID 34757160)
- [decabromobiphenyl ether co-treated with osteum co-treated with Palmitic Acid] results in increased expression of PPARA protein (PMID 34757160)
- [osteum co-treated with Palmitic Acid] results in increased expression of PPARA protein (PMID 34757160)
- decabromobiphenyl ether promotes the reaction [[osteum co-treated with Palmitic Acid] results in increased expression of SCD1 protein] (PMID 34757160)
- [osteum co-treated with Palmitic Acid] results in increased expression of SCD1 protein (PMID 34757160)
- decabromobiphenyl ether promotes the reaction [[osteum co-treated with Palmitic Acid] results in increased expression of SREBF1 protein] (PMID 34757160)
- [osteum co-treated with Palmitic Acid] results in increased expression of SREBF1 protein (PMID 34757160)

Effects on cell and tissue processes:
- [osteum co-treated with Palmitic Acid] affects cholesterol metabolic process, in Liver (PMID 34757160)
- [[osteum co-treated with Palmitic Acid] affects cholesterol metabolic process] which results in increased abundance of Cholesterol, in Liver (PMID 34757160)
- [decabromobiphenyl ether co-treated with osteum co-treated with Palmitic Acid] results in increased fat cell differentiation, in Epididymis (PMID 34757160)
- [osteum co-treated with Palmitic Acid] results in increased fat cell differentiation, in Epididymis (PMID 34757160)
- decabromobiphenyl ether promotes the reaction [[osteum co-treated with Palmitic Acid] results in increased lipid droplet formation], in Hepatocytes (PMID 34757160)
- [osteum co-treated with Palmitic Acid] promotes the reaction [decabromobiphenyl ether results in increased lipid droplet formation], in Hepatocytes (PMID 34757160)
- [osteum co-treated with Palmitic Acid] results in increased lipid droplet formation, in Hepatocytes (PMID 34757160)
- decabromobiphenyl ether promotes the reaction [[[osteum co-treated with Palmitic Acid] affects reactive oxygen species metabolic process] which results in increased abundance of Reactive Oxygen Species], in Liver (PMID 34757160)
- [osteum co-treated with Palmitic Acid] affects reactive oxygen species metabolic process, in Liver (PMID 34757160)
- [[osteum co-treated with Palmitic Acid] affects reactive oxygen species metabolic process] which results in increased abundance of Reactive Oxygen Species, in Liver (PMID 34757160)
- [osteum co-treated with Palmitic Acid] promotes the reaction [[decabromobiphenyl ether affects reactive oxygen species metabolic process] which results in increased abundance of Reactive Oxygen Species], in Liver (PMID 34757160)
- decabromobiphenyl ether promotes the reaction [[[osteum co-treated with Palmitic Acid] affects triglyceride metabolic process] which results in increased abundance of Triglycerides], in Liver (PMID 34757160)
- [osteum co-treated with Palmitic Acid] affects triglyceride metabolic process, in Liver (PMID 34757160)
- [[osteum co-treated with Palmitic Acid] affects triglyceride metabolic process] which results in increased abundance of Triglycerides, in Liver (PMID 34757160)
